ttdR regulon
Escherichia coli str. K-12 substr. MG1655, Abasy Atlas

Regulator gene: b3060, DNA-binding transcriptional activator Dan

Activated targets (4):
- ttdA (b3061), L-tartrate dehydratase, α subunit: strong evidence
- ttdB (b3062), L-tartrate dehydratase, β subunit: strong evidence
- ttdT (b3063), tartrate:succinate antiporter: strong evidence
- ttdR (b3060), Dan: strong evidence
